CHDH (Homo sapiens): relations recorded in KEGG
These relations were computed from reaction records, so a cited paper may support only one of the underlying steps.

CHDH catalyses a step that follows the step catalysed by ACHE [PMID 23906661]; ACOX2; AKR1D1; BCHE [PMID 23906661]; CH25H [PMID 9852097, 23906661]; CHKA; CYP17A1; CYP21A2; DEGS1; FADS2; GUSB; PHOSPHO1 [PMID 15175005, 23906661]; PLD1 [PMID 8530346, 11481335, 15321791, 20359546, 23906661]; PTDSS1 [PMID 19014349, 23906661]; RETSAT; SCD5; SCLY [PMID 23906661]; SDHA [PMID 6945861, 15321791]; SRD5A3.
CHDH catalyses a step that precedes the step catalysed by ACOX2; AKR1D1; CH25H [PMID 9852097, 23906661]; CYP17A1; CYP21A2; DEGS1; FADS2; GUSB; RETSAT; SCD5; SCLY [PMID 23906661]; SDHA; SRD5A3.